Target family: C26: Gamma-glutamyl hydrolase
Class: enzyme

Members:
gamma-glutamyl hydrolase: GGH (gamma-glutamyl hydrolase)